# TIM
Organism: Homo sapiens
Source: ICELLNET complex, subfamily

Members (4):
1. CEACAM1, HAVCR2, HMGB1, LGALS9